Curated chemical-gene interactions, Comparative Toxicogenomics Database
Organism: Rattus norvegicus

Interactions in context:
- the compound inhibits the reaction [Tunicamycin results in increased expression of ATF6 protein] (PMID 28399139)
- the compound inhibits the reaction [Tunicamycin results in decreased expression of CALU mRNA] (PMID 28399139)
- the compound inhibits the reaction [Tunicamycin results in decreased expression of CALU protein] (PMID 28399139)
- the compound inhibits the reaction [Tunicamycin results in increased expression of DDIT3 protein] (PMID 28399139)
- the compound inhibits the reaction [Tunicamycin results in increased expression of EIF2AK3 protein] (PMID 28399139)
- the compound inhibits the reaction [Tunicamycin results in increased expression of HSP90B1 mRNA] (PMID 28399139)
- the compound inhibits the reaction [Tunicamycin results in increased expression of HSPA5 mRNA] (PMID 28399139)
- the compound inhibits the reaction [Tunicamycin results in increased expression of XBP1 protein] (PMID 28399139)

Compound: ibutilide (MeSH C067192)
